One subsystem of OptFlux repository model iCyc792, a genome-scale metabolic model of an organism that the file does not name: 1 reaction and 1 gene.
The model file names no subsystems; reactions are grouped by the subsystem or pathway that their identifiers have in BiGG, VMH, KEGG or MetaCyc, so a group may be only a fragment of its pathway.

1. L-Aspartate-4-semialdehyde hydro-lyase (adding pyruvate and, EC 4.2.1.52
   Pyruvate + L-Aspartate4-semialdehyde -> 2 H2O + H+ + Dihydrodipicolinate  (cytosol)
   Genes: PCC7424_0756

Subsystem: L-lysine biosynthesis I